EC 4.2.3.113: terpinolene synthase

Reaction catalysed:
- (2E)-geranyl diphosphate = terpinolene + diphosphate
Comments:
- Mn(2+) is less effective as cofactor than Mg(2+) and product ratio changes.
- Forms traces of other monoterpenoids.
- Formerly EC 4.2.3.n6.
Class: Lyases (EC 4.-.-.-) > Carbon-oxygen lyases (EC 4.2.-.-) > Acting on phosphates (EC 4.2.3.-)
Rhea reactions: (2E)-geranyl diphosphate = terpinolene + diphosphate (RHEA:25500)
Cofactors recorded on its proteins: Mg(2+) (20), Mn(2+) (20), K(+) (2)
Pathways recorded on its proteins:
- Secondary metabolite biosynthesis; terpenoid biosynthesis (19)
- Terpene metabolism; oleoresin biosynthesis (4)
- Terpene metabolism; (4S)-limonene biosynthesis; (4S)-limonene from geranyl diphosphate (1)

Swiss-Prot proteins (20 in 11 organisms):
- Abies grandis (Grand fir) (Pinus grandis): ag9 (Q9M7D0)
- Cannabis sativa (Hemp) (Marijuana): TPS1 (A7IZZ1), TPS5FN (A0A1V0QSG0)
- Coffea arabica (Arabian coffee): TPS1 (A0A6P6W6H5)
- Hedychium coronarium (White butterfly ginger-lily): TPS7 (W6HUT3)
- Ocimum basilicum (Sweet basil): TES (Q5SBP0)
- Origanum vulgare (Wild marjoram): TPS4 (E2E2N7)
- Pinus banksiana (Jack pine) (Pinus divaricata): TPS-(+)3car1 (R9QMW4), TPS-Aterp (R9QMR5)
- Pinus contorta (Shore pine) (Lodgepole pine): TPS-(+)3car1 (R9QMW8)
- Solanum habrochaites (Wild tomato) (Lycopersicon hirsutum): TPS12 (G8H5M8), TPS17 (G8H5N0), TPS9 (G8H5M7), TPS14b (G8H5N1)
- Solanum lycopersicum (Tomato) (Lycopersicon esculentum): TPS12 (D5KXD2), TPS17 (G5CV52), TPS9 (O64961)
- Zea mays (Maize): TPS11 (Q1EG72), TPS26 (A0A1D6LTV0), TPS6 (Q5GJ60)
